Glycogen biosynthesis in Saccharomyces cerevisiae (strain ATCC 204508 / S288c) (Baker's yeast)

Class: Glycan biosynthesis

Member: 1,4-alpha-glucan-branching enzyme, gene GLC3 (YEL011W), UniProt P32775, EC 2.4.1.18
  Transfers a segment of a (1->4)-alpha-D-glucan chain to a primary hydroxy group in a similar glucan chain.
  Location: Cytoplasm
  Evidence for the pathway: by similarity
Member: Glycogen [starch] synthase isoform 1, gene GSY1 (YFR015C), UniProt P23337, EC 2.4.1.11
  [(1->4)-alpha-D-glucosyl](n) + UDP-alpha-D-glucose => [(1->4)-alpha-D-glucosyl](n+1) + UDP + H(+) [RHEA:18549] PMID:2123485
  Regulation: Allosteric activation by glucose-6-phosphate, and phosphorylation by a cAMP-dependent kinase.
  Evidence for the pathway: curator inference (PMID:2123485)
Member: Glycogen [starch] synthase isoform 2, gene GSY2 (YLR258W), UniProt P27472, EC 2.4.1.11
  [(1->4)-alpha-D-glucosyl](n) + UDP-alpha-D-glucose => [(1->4)-alpha-D-glucosyl](n+1) + UDP + H(+) [RHEA:18549] PMID:15680913
  Regulation: Allosteric activation by glucose-6-phosphate, and phosphorylation by a cAMP-dependent kinase.
  Location: Cytoplasm, cytosol
  Evidence for the pathway: by similarity
